ackr3b (ZFIN:ZDB-GENE-031116-61)
Organism: Danio rerio
Type: Gene Ontology causal activity model

Annotated activities:
- ackr3b has chemokine binding [PMID 18267076]
- ackr3b acts causally upstream of or within primordial germ cell migration [PMID 18267076]
- ackr3b acts causally upstream of or within vasculogenesis [PMID 17898181]
- ackr3b acts causally upstream of or within posterior lateral line neuromast primordium migration [PMID 24119842]
- ackr3b acts causally upstream of or within neuron migration [PMID 23382464]
- ackr3b acts causally upstream of or within trigeminal sensory nucleus development [PMID 23382464]
- ackr3b acts causally upstream of or within angiogenesis [PMID 17898181]
- ackr3b acts causally upstream of or within chemotaxis [PMID 24119842]